Transport systems of one family in the Transporter Classification Database (Putative transport proteins).

Uncharacterized protein of 160 aas and 5 TMSs.
Example: UP of Lokiarchaeum sp. GC14_75
Protein: KKK40412 - KKK40412.1 hypothetical protein Lokiarch_51730 - Lokiarchaeum sp. GC14_75 - 5 TMS

Uncharacterized protein of 193 aas and 5 TMSs.
Example: UP of Candidatus Thorarchaeota archaeon
Protein: KXH74960 - KXH74960.1 hypothetical protein AM324_15440 - Candidatus Thorarchaeota archaeon SMTZ1-83 - 5 TMS

Uncharacterized protein of 163 aas and 4 TMSs in a 1 + 3 TMS arrangement.
Example: UP of Bacteroidetes bacterium (hot springs metagenome)
Protein: HHN35100.1 - TPA: hypothetical protein ENM07_03110 - Bacteroidetes bacterium - 4 TMS

Uncharacterized protein of 184 aas and 5 TMSs.
Example: UP of Candidatus Prometheoarchaeum syntrophicum
Protein: WP_147662876.1 - hypothetical protein - Candidatus Prometheoarchaeum syntrophicum - 5 TMS

Uncharacterized protein of 172 aas and 5 TMSs in a 2 + 3 TMS arrangement.
Example: UP of Candidatus Lokiarchaeota archaeon CR_4 (sediment metagenome)
Protein: OLS15309.1 - hypothetical protein RBG13Loki_1090 - Candidatus Lokiarchaeota archaeon CR_4 - 5 TMS

Together, these records describe The Archaeal 5 TMS (Ar5) Family (TC 9.B.294).